angiotensin ii mediated activation of jnk pathway via pyk2 dependent signaling

Organism: Homo sapiens
Source: BioCarta (as imported by the Pathway Interaction Database) at1rpathway

Steps (the source gives no order; links and order are inferred where one step's product is used by another):

Reaction 1: Complex assembly
Inputs: AT1-R/G-alpha-q + Angiotensin II (AGT) [extracellular region]
Outputs: Angiotensin II/AT1-R/G-alpha-q
Where:
  AT1-R/G-alpha-q = complex of G-alpha-q (GNAQ), AT1-R (AGTR1)
  Angiotensin II/AT1-R/G-alpha-q = complex of G-alpha-q (GNAQ), AT1-R (AGTR1), Angiotensin II (AGT)
Followed by: step 2

Reaction 2
Inputs: PLC-gamma (PLCG1)
Outputs: PLC-gamma (PLCG1) {active}
Catalysed by: Angiotensin II/AT1-R/G-alpha-q
Followed by: step 3

Reaction 3
Inputs: PIP2
Outputs: IP3 + DAG
Catalysed by: PLC-gamma (PLCG1) {active}
Followed by: step 4

Reaction 4: Transport
Inputs: calcium
Outputs: calcium [cytoplasm]
Catalysed by: IP3
Followed by: step 5

Reaction 5: Complex assembly
Inputs: CaM + calcium [cytoplasm]
Outputs: CaM/Ca ++
Where:
  CaM = any of Similar to CaM1, Similar to CaM2, CaM1, CaM2 (CAMK2B), CaM3, Similar to CaM3
  CaM/Ca ++ = complex of CaM, calcium
Followed by: step 6

Reaction 6
Inputs: PYK2 (PTK2B)
Outputs: PYK2 (PTK2B) {active}
Catalysed by: CaM/Ca ++ | PKC
Where:
  PKC = any of PKC-alpha (PRKCA), PKC-beta (PRKCB)
Followed by: step 7

Reaction 7: Complex assembly
Inputs: PYK2 (PTK2B) {active} + SRC
Outputs: PYK2/SRC {form 2}
Where:
  PYK2/SRC {form 2} = complex of PYK2 (PTK2B), SRC
Followed by: step 18, step 8

Reaction 8: Complex assembly
Inputs: CRKL + p130CAS (BCAR1) + PYK2/SRC {form 2}
Outputs: PYK2/SRC/P130cas/CRKL
Where:
  PYK2/SRC/P130cas/CRKL = complex of p130CAS (BCAR1), PYK2 (PTK2B) {active}, SRC, CRKL
Followed by: step 9

Reaction 9
Inputs: RAC1 + gtp
Outputs: RAC1 {active} + guanosine diphosphate
Catalysed by: PYK2/SRC/P130cas/CRKL
Followed by: step 10

Reaction 10
Inputs: PAK1
Outputs: PAK1 {active}
Catalysed by: RAC1 {active}
Followed by: step 11

Reaction 11
Inputs: MEKK1 (MAP3K1)
Outputs: MEKK1 (MAP3K1) {active}
Catalysed by: PAK1 {active}
Followed by: step 12

Reaction 12
Inputs: MKK4 (MAP2K4)
Outputs: MKK4 (MAP2K4) {active}
Catalysed by: MEKK1 (MAP3K1) {active}
Followed by: step 13

Reaction 13
Inputs: JNK (MAPK8)
Outputs: JNK (MAPK8) {active} [cytoplasm]
Catalysed by: MKK4 (MAP2K4) {active}
Followed by: step 14

Reaction 14: Transport
Inputs: JNK (MAPK8) {active} [cytoplasm]
Outputs: JNK (MAPK8) {active} [nucleus]
Followed by: step 15

Reaction 15
Inputs: c-JUN
Outputs: c-JUN {active}
Location: nucleus
Catalysed by: JNK (MAPK8) {active}
Followed by: step 16

Reaction 16: Complex assembly
Inputs: ATF-2 (ATF2) {active} [nucleus] + c-JUN {active} [nucleus]
Outputs: c-JUN/ATF-2
Where:
  c-JUN/ATF-2 = complex of ATF-2 (ATF2) {active}, c-JUN {active}
Followed by: step 17

Reaction 17: Gene expression
Product: c-JUN
Activated by: c-JUN/ATF-2 | MEF2 [nucleus]
Where:
  MEF2 = any of MEF2 polypeptide C (MEF2C), MEF2 polypeptide B (BORCS8-MEF2B), MEF2 polypeptide D (MEF2D), MEF2 polypeptide A (MEF2A)

Reaction 18
Inputs: ERBB1 (EGFR)
Outputs: ERBB1 (EGFR) {active}
Catalysed by: PYK2/SRC {form 2}
Followed by: step 19

Reaction 19
Inputs: SHC/GRB2/SOS-1
Outputs: SHC/GRB2/SOS-1 {active}
Catalysed by: ERBB1 (EGFR) {active}
Where:
  SHC/GRB2/SOS-1 = complex of GRB2, SHC (SHC1), Sos1
  SHC/GRB2/SOS-1 {active} = complex of GRB2, SHC (SHC1), Sos1
Followed by: step 20

Reaction 20
Inputs: RAS (HRAS) + gtp
Outputs: RAS (HRAS) {active} + guanosine diphosphate
Catalysed by: SHC/GRB2/SOS-1 {active}
Followed by: step 21

Reaction 21
Inputs: RAF1
Outputs: RAF1 {active}
Catalysed by: RAS (HRAS) {active}
Followed by: step 22

Reaction 22
Inputs: MEK2 (MAP2K2) + MEK1 (MAP2K1)
Outputs: MEK1 (MAP2K1) {active} + MEK2 (MAP2K2) {active}
Catalysed by: RAF1 {active}
Followed by: step 23

Reaction 23
Inputs: ERK1 (MAPK3) + ERK2 (MAPK1)
Outputs: ERK1 (MAPK3) {active} [cytoplasm] + ERK2 (MAPK1) {active} [cytoplasm]
Catalysed by: MEK1 (MAP2K1) {active} | MEK2 (MAP2K2) {active}
Followed by: step 24

Reaction 24: Transport
Inputs: ERK1 (MAPK3) {active} [cytoplasm] + ERK2 (MAPK1) {active} [cytoplasm]
Outputs: ERK2 (MAPK1) {active} [nucleus] + ERK1 (MAPK3) {active} [nucleus]
Followed by: step 25

Reaction 25
Inputs: ELK-1 (ELK1)
Outputs: ELK-1 (ELK1) {active}
Location: nucleus
Catalysed by: ERK1 (MAPK3) {active} | ERK2 (MAPK1) {active}
Followed by: step 26

Reaction 26
Inputs: c-FOS
Outputs: c-FOS {active}
Location: nucleus
Catalysed by: ELK-1 (ELK1) {active}

Members (34): AGT, AGTR1, ATF2, BCAR1, BORCS8-MEF2B, CAMK2B, CRKL, EGFR, ELK1, FOS, GNAQ, GRB2, HRAS, JUN, MAP2K1, MAP2K2, MAP2K4, MAP3K1, MAPK1, MAPK3, MAPK8, MEF2A, MEF2C, MEF2D, PAK1, PLCG1, PRKCA, PRKCB, PTK2B, RAC1, RAF1, SHC1, SOS1, SRC